Pathway figure: Steroid biosynthetic pathway involving cholesterol
Paper: Metformin and statins: a possible role in high-risk prostate cancer. Giovanna Cadeddu, et al. Rep Pract Oncol Radiother. 2020 Mar-Apr;25(2):163-167. PMC6994275, F3
Candidate Homo sapiens genes, from OCR of the figure and alias matching: CYP11A1
